Benzoate degradation via CoA ligation /// Butanoate metabolism /// Fatty acid metabolism /// Lysine degradation /// Tryptophan metabolism in an organism that the file does not name
Subsystem of OptFlux repository model iCM925, a genome-scale metabolic model of an organism that the file does not name. It holds 1 reaction and 2 genes.

1. 3-hydroxyacyl-CoA dehydratase (3-hydroxybutanoyl-CoA) (ECOAH1), EC 4.2.1.150, 4.2.1.17, 4.2.1.55
   3hbcoa ⇌ b2coa + h2o  (cytoplasm)
   Genes: Cbei_2230 or Cbei_2231

Genes: Cbei_2230, Cbei_2231